# Lrp1 (LDL receptor related protein 1)

Organism: Rattus norvegicus
Source: PhosphoSitePlus regulatory sites

Modified sites with a known effect (2):
- Y4474 phosphorylation: VEIGNPTyKMYEGGE | function: molecular association, regulation | protein binding: GRB2 (induced); CSK (induced); PLCB1 (induced); SNX17 (disrupted); PIK3R1 (induced) | PMID 19771558
- Y4508 phosphorylation: TNFTNPVyATLYMGG | function: molecular association, regulation | protein binding: GRB2 (induced); CSK (induced); PLCG1 (induced); SNX17 (disrupted); SHP-2 (induced); 14-3-3 gamma (disrupted); PIK3R1 (induced) | PMID 19771558

Protein type: Cell surface; Membrane protein, integral; Motility/polarity/chemotaxis; Receptor, misc.
UniProt: G3V928
